Curated chemical-gene interactions, Comparative Toxicogenomics Database
Organism: Danio rerio

The compound results in decreased expression of mRNA:
- dnmt1, dnmt3ab, hdac1, kdm5ba (PMID 31442592)

The compound results in increased expression of mRNA:
- dnmt3ba (PMID 31442592)

Effects on cell and tissue processes:
- the compound results in increased cell death, in Embryo, Nonmammalian (PMID 31442592)
- the compound results in increased cell death, in Liver, Cell Line (PMID 31442592)

Compound: 4-methyl-7-diethylaminocoumarin (MeSH C002166)
